Chorismate biosynthesis in Ralstonia nicotianae (strain ATCC BAA-1114 / GMI1000) (Ralstonia solanacearum)

Class: Metabolic intermediate biosynthesis

Sub-pathway: chorismate from D-erythrose 4-phosphate and phosphoenolpyruvate
Step 2 of 7: 3-dehydroquinate synthase, gene aroB (RSc2969), UniProt Q8XV62, EC 4.2.3.4
  7-phospho-2-dehydro-3-deoxy-D-arabino-heptonate = 3-dehydroquinate + phosphate [RHEA:21968]
  Cofactors: NAD(+), Co(2+), Zn(2+)
  Location: Cytoplasm
  Function: Catalyzes the conversion of 3-deoxy-D-arabino-heptulosonate 7-phosphate (DAHP) to dehydroquinate (DHQ).
  Evidence for the pathway: by sequence model
Step 3 of 7: 3-dehydroquinate dehydratase 1, gene aroQ1 (RSc2785), UniProt Q8XVP5, EC 4.2.1.10
  3-dehydroquinate = 3-dehydroshikimate + H2O [RHEA:21096]
  Function: Catalyzes a trans-dehydration via an enolate intermediate.
Step 3 of 7: 3-dehydroquinate dehydratase 2, gene aroQ2 (RSp1397), UniProt Q8XQ89, EC 4.2.1.10
  3-dehydroquinate = 3-dehydroshikimate + H2O [RHEA:21096]
  Function: Catalyzes a trans-dehydration via an enolate intermediate.
Step 5 of 7: Shikimate kinase, gene aroK (RSc2970), UniProt Q8XV61, EC 2.7.1.71
  shikimate + ATP = 3-phosphoshikimate + ADP + H(+) [RHEA:13121]
  Cofactors: Mg(2+)
  Location: Cytoplasm
  Function: Catalyzes the specific phosphorylation of the 3-hydroxyl group of shikimic acid using ATP as a cosubstrate.
  Evidence for the pathway: by sequence model
Step 6 of 7: 3-phosphoshikimate 1-carboxyvinyltransferase, gene aroA (RSc0907), UniProt Q8Y0Y6, EC 2.5.1.19
  3-phosphoshikimate + phosphoenolpyruvate => 5-O-(1-carboxyvinyl)-3-phosphoshikimate + phosphate [RHEA:21256]
  Location: Cytoplasm
  Function: Catalyzes the transfer of the enolpyruvyl moiety of phosphoenolpyruvate (PEP) to the 5-hydroxyl of shikimate-3-phosphate (S3P) to produce enolpyruvyl shikimate-3-phosphate and inorganic phosphate.
  Evidence for the pathway: by sequence model
Step 7 of 7: Chorismate synthase, gene aroC (RSc1566), UniProt Q8XZ40, EC 4.2.3.5
  5-O-(1-carboxyvinyl)-3-phosphoshikimate = chorismate + phosphate [RHEA:21020]
  Cofactors: FMNH2
  Function: Catalyzes the anti-1,4-elimination of the C-3 phosphate and the C-6 proR hydrogen from 5-enolpyruvylshikimate-3-phosphate (EPSP) to yield chorismate, which is the branch point compound that serves as the starting substrate for the three terminal pathways of aromatic amino acid biosynthesis. This reaction introduces a second double bond into the aromatic ring system.
  Evidence for the pathway: by sequence model
